MNXR136686: R08146

Reaction: (2E,6E)-farnesoate = Farnesal
Not balanced or not checked.

The same reaction in each source database:
- ModelSEED rxn11532 (R08146): Farnesal = Farnesoic acid
